EC 5.4.3.2: lysine 2,3-aminomutase (BRENDA) (part 2 of 2)
Reaction: L-lysine = (3S)-3,6-diaminohexanoate

Park, J.H.; Johansson, H.E.; Aoki, H.; Huang, B.X.; Kim, H.Y.; Ganoza, M.C.; Park, M.H. Post-translational modification by beta-lysylation is required for activity of Escherichia coli elongation factor P (EF-P) (2012), J. Biol. Chem., 287, 2579-2590.
Organisms: Escherichia coli
Protein: K-16
Natural substrates and products: L-lysine; comment, then products: lysyl modification at lysine 34 in native and recombinant bacterial elongation factor-P proteins, no activity with bacterial elongation factor-P mutant K34A (3S)-3,6-diaminohexanoate; L-lysine; comment, then products: K-16 lysyl modification at lysine 34 in native and recombinant bacterial elongation factor-P proteins, no activity with bacterial elongation factor-P mutant K34A (3S)-3,6-diaminohexanoate
Substrates and products: L-lysine -> (3S)-3,6-diaminohexanoate; L-lysine lysyl modification at lysine 34 in native and recombinant bacterial elongation factor-P proteins, no activity with bacterial elongation factor-P mutant K34A; products: (3S)-3,6-diaminohexanoate; L-lysine -> K-16 (3S)-3,6-diaminohexanoate; L-lysine lysyl modification at lysine 34 in native and recombinant bacterial elongation factor-P proteins, no activity with bacterial elongation factor-P mutant K34A; products: K-16 (3S)-3,6-diaminohexanoate
Function: physiological function class II lysyl-tRNA synthetase and lysine-2,3-aminomutase are implicated in the modification of bacterial elongation factor P, EF-P, to convert a specific lysine to a hypothetical beta-lysyl-lysine. Both enzymes, YjeA and YjeK, are required forbeta-lysylation of EF-P. beta-Lysyl-EF-P stimulated N-formyl-methionyl-puromycin synthesis 4fold over the preparations containing unmodified EF-P and/or beta-lysyl-EF-P. The mutant K34A lacking the modification site lysine is inactive. YjeA canbeta-lysylate EF-P in vitro or in cells independently of YjeK. In contrast, YjeK alone or supplementation with D-beta-lysine cannot lysylate EF-P
Variants: enzyme knockout mutant generation, phenotype, overview
Cloning: gene yjeK, construction of polycistronic vectors encoding His-tagged or non-tagged EF-P, with YjeA, a class II lysyl-tRNA synthetase, and YjeK and overexpression in Escherichia coli strain BL21(DE3) Escherichia coli
Names used: YjeK
Organism: MG1655, gene yjeK

Hung, C.C.; Lai, M.C. The phylogenetic analysis and putative function of lysine 2,3-aminomutase from methanoarchaea infers the potential biocatalysts for the synthesis of beta-lysine (2013), J. Microbiol. Immunol. Infect., 46, 1-10.
Organisms: Methanohalophilus portucalensis, Methanohalophilus portucalensis FDF1, Methanosarcina mazei, Methanosarcina mazei DSM 3647, Methanocalculus chunghsingensis
Protein: SAMN06264941_1608 (G3F9X2) (gene ablA) [Methanohalophilus portucalensis, Methanohalophilus portucalensis FDF1]; ablA (Q8PYC9) (gene ablA) [Methanosarcina mazei, Methanosarcina mazei DSM 3647]
Natural substrates and products: L-lysine <=> (3S)-3,6-diaminohexanoate [Methanosarcina mazei, Methanocalculus chunghsingensis, Methanosarcina mazei DSM 3647]; L-lysine; comment, then products: conversion of alpha-lysine to beta-lysine is confirmed by NMR analysis in strain FDF1 (3S)-3,6-diaminohexanoate [Methanohalophilus portucalensis, Methanohalophilus portucalensis FDF1]; L-lysine; comment, then products: K1F9705b (3S)-3,6-diaminohexanoate [Methanocalculus chunghsingensis]; additional information; comment, then products: lysine 2,3-aminomutases functions as potential biocatalysts for the synthesis of beta-lysine in vivo and in vitro (not stated) [Methanosarcina mazei, Methanosarcina mazei DSM 3647]
Substrates and products: L-lysine <=> (3S)-3,6-diaminohexanoate [Methanosarcina mazei, Methanocalculus chunghsingensis, Methanosarcina mazei DSM 3647]; L-lysine conversion of alpha-lysine to beta-lysine is confirmed by NMR analysis in strain FDF1; products: (3S)-3,6-diaminohexanoate [Methanohalophilus portucalensis, Methanohalophilus portucalensis FDF1]; L-lysine the enzyme functions by radical mechanism; products: (3S)-3,6-diaminohexanoate [Methanosarcina mazei, Methanocalculus chunghsingensis, Methanohalophilus portucalensis, Methanosarcina mazei DSM 3647, Methanohalophilus portucalensis FDF1]; L-lysine <=> K1F9705b (3S)-3,6-diaminohexanoate [Methanocalculus chunghsingensis]; L-lysine the enzyme functions by radical mechanism; products: K1F9705b (3S)-3,6-diaminohexanoate [Methanocalculus chunghsingensis]; lysine 2,3-aminomutases functions as potential biocatalysts for the synthesis of beta-lysine in vivo and in vitro; products: (not stated) [Methanosarcina mazei, Methanosarcina mazei DSM 3647]
Cofactors: pyridoxal 5'-phosphate the cofactor facilitates the rearrangement of a substrate radical [Methanosarcina mazei, Methanocalculus chunghsingensis, Methanohalophilus portucalensis]
Metals and ions: Fe2+ the enzyme contains an iron-sulfur cluster [Methanosarcina mazei, Methanocalculus chunghsingensis, Methanohalophilus portucalensis]; Zn2+ activates, the enzyme contains a zinc binding site [Methanosarcina mazei, Methanocalculus chunghsingensis, Methanohalophilus portucalensis]
Activators (+): S-adenosyl-L-methionine functions as a hydrogen transfer agent in this aminomutase reaction [Methanosarcina mazei, Methanocalculus chunghsingensis, Methanohalophilus portucalensis]
Function: physiological function the enzyme is involved in biosynthesis of beta-lysine, in methanoarchaea, beta-lysine acts as a precursor for osmolyte Nepsilon-acetyl-beta-lysine in response to abiotic salt and osmotic stress [Methanosarcina mazei, Methanocalculus chunghsingensis, Methanohalophilus portucalensis]
Subunits: More three-dimensional structure anaysis, docking study and modeling, structure comparisons, overview [Methanosarcina mazei, Methanocalculus chunghsingensis, Methanohalophilus portucalensis]
Cloning: gene ablA, DNA and amino acid sequence determination and analysis, phylogenetic analysis, expression in Escherichia coli strain BL21(DE3) [Methanosarcina mazei, Methanocalculus chunghsingensis, Methanohalophilus portucalensis]
Application: synthesis lysine 2,3-aminomutase from methanoarchaea can act as potential in vivo and in vitro biocatalyst for the synthesis of beta-lysine and related pharmacologically active compounds [Methanosarcina mazei, Methanocalculus chunghsingensis, Methanohalophilus portucalensis]
Names used: AblA [Methanosarcina mazei, Methanocalculus chunghsingensis, Methanohalophilus portucalensis]
Organism: Methanocalculus chunghsingensis G3F9W8 gene ablA []; Methanocalculus chunghsingensis K1F9705b G3F9W8 gene ablA []

Stich, T.A.; Myers, W.K.; Britt, R.D. Paramagnetic intermediates generated by radical S-adenosylmethionine (SAM) enzymes (2014), Acc. Chem. Res., 47, 2235-2243 .
Organisms: Escherichia coli
Reaction and mechanism: L-lysine = (3S)-3,6-diaminohexanoate (LAM catalytic cycle and reaction intermediate analysis for lysine 2,3-aminomutase)
Natural substrates and products: L-lysine -> (3S)-3,6-diaminohexanoate
Substrates and products: a [4Fe-4S]+ cluster reduces a bound S-adenosylmethionine (SAM) molecule, cleaving it into methionine and a 5'-deoxyadenosyl radical. This step initiates the varied chemistry catalyzed by each of the so-called radical SAM enzymes. The strongly oxidizing 5'-deoxyadenosyl radical is quenched by abstracting a H-atom from a target species. Reaction intermediate analysis for lysine 2,3-aminomutase with 4-thia-L-lysine, 13C ENDOR measurements. A close proximity of 5'-dAH to the substrate/product radical is maintained throughout the reaction cycle is thought to minimize the potential for unwanted side reactions of the reactive intermediates and help to recycle S-adenosylmethionine for the next turnover. The pyridoxal 5'-phosphate cofactor plays an important role in stabilizing this species by delocalizing the unpaired electron onto the Pi-system of its pyridine ring yielding N3-(5'-phosphopyridoxylidene)-beta-lysin-2-yl
Cofactors: pyridoxal 5'-phosphate; S-adenosyl-L-methionine (a [4Fe-4S]+ cluster reduces a bound S-adenosyl-L-methionine (SAM) molecule, cleaving it into methionine and a 5'-deoxyadenosyl radical. This step initiates the varied chemistry catalyzed by each of the so-called radical SAM enzymes); [4Fe-4S] cluster (a [4Fe-4S]+ cluster reduces a bound S-adenosyl-L-methionine (SAM) molecule, cleaving it into methionine and a 5'-deoxyadenosyl radical. This step initiates the varied chemistry catalyzed by each of the so-called radical SAM enzymes)
Inhibitors (-): Fe2+ (in a [4Fe-4S] cluster)

Frey, P. Travels with carbon-centered radicals. 5'-Deoxyadenosine and 5'-deoxyadenosine-5'-yl in radical enzymology (2014), Acc. Chem. Res., 47, 540-549 .
Organisms: Clostridium subterminale, Clostridium subterminale SB4
Protein: kamA (Q9XBQ8) [Clostridium subterminale, Clostridium subterminale SB4]
Reaction and mechanism: L-lysine = (3S)-3,6-diaminohexanoate (lysine 2,3-aminomutase catalyzes S-adenosylmethionine and pyridoxal 5'-phosphate-dependent interconversion of L-lysine and L-beta-lysine, the reaction follows the pattern of adenosylcobalamin-dependent rearrangements, with hydrogen transfer from lysine through the adenosyl-C5' of S-adenosyl-L-methionine to beta-lysine. S-Adenosyl-L-methionine is cleaved to form 5'-deoxyadenosine-5'-yl followed by abstraction of C3(H) from pyridoxal-5'-phosphate-alpha-lysine aldimine to form PLP-R-lysine-3-yl. Pyridoxal 5'-phosphate-alpha-lysine-3-yl isomerizes to pyridoxal-beta-lysine-2-yl, and a hydrogen abstraction from 5'-deoxyadenosine regenerates 5'-deoxyadenosine-5'-yl and releases beta-lysine, 4 radicals in the reaction. Identification of radical intermediates. Reaction mechanism, detailed overview) [Clostridium subterminale]
Natural substrates and products: L-lysine <=> L-beta-lysine [Clostridium subterminale, Clostridium subterminale SB4]
Substrates and products: lysine 2,3-aminomutase (LAM) catalyzes S-adenosylmethionine and pyridoxal-5'-phosphate dependent interconversion of L-lysine and L-beta-lysine. Reaction of trans-4,5-dehydro-L-lysine with the enzyme and S-adenosyl-L-methionine leads to the 4,5-dehydro-radical. Reductive cleavage of S-adenosyl-L-methionine to the 5'-deoxyadenosyl radical by enzyme LAM, mechanism, overview [Clostridium subterminale, Clostridium subterminale SB4]
Cofactors: enzyme LAM does not require adenosylcobalamin. It contains pyridoxal-5'-phosphate and iron and is activated by a reducing agent and S-adenosyl-L-methionine [Clostridium subterminale]; pyridoxal 5'-phosphate (dependent on) [Clostridium subterminale]; S-adenosyl-L-methionine (dependent on, activates. Reductive cleavage of S-adenosyl-L-methionine to the 5'-deoxyadenosyl radical by enzyme LAM, mechanism, overview. S-adenosyl-L-methionine dependence in the reduction of [4Fe-4S]2+ to [4Fe-4S]1+, S-adenosyl-L-methionine is in a direct interaction with the iron-sulfur cluster) [Clostridium subterminale]; [4Fe-4S] cluster (enzyme LAM contains one [4Fe-4S] cluster ligated by three cysteine residues. S-adenosyl-L-methionine dependence in the reduction of [4Fe-4S]2+ to [4Fe-4S]1+, S-adenosyl-L-methionine is in a direct interaction with the iron-sulfur cluster) [Clostridium subterminale]
Metals and ions: Fe2+ (one [4Fe-4S] cluster, the iron-binding motif in LAM is CxxxCxxC) [Clostridium subterminale]
Function: evolution (the iron-binding motif in LAM, CxxxCxxC, found in four other SAM-dependent enzymes, is the founding motif for the radical SAM superfamily. This superfamily provides the chemical context from which the much more structurally complex adenosylcobalamin evolved) [Clostridium subterminale]; S-adenosyl-L-methionine is an evolutionary predecessor to adenosylcobalamin. The 5'-deoxyadenosyl of S-adenosyl-L-methionine mediates hydrogen transfer by enzyme LAM exactly as in adenosylcobalamin mediated hydrogen transfer in B12-dependent isomerizations. Active site structure analysis, structure comparisons, overview [Clostridium subterminale]
Subunits: oligomer (x * 47000) [Clostridium subterminale]
Molecular weight: 285000 Da [Clostridium subterminale]
Names used: LAM [Clostridium subterminale]

Horitani, M.; Byer, A.S.; Shisler, K.A.; Chandra, T.; Broderick, J.B.; Hoffman, B.M. Why nature uses radical SAM enzymes so widely electron nuclear double resonance studies of lysine 2,3-aminomutase show the 5-dAdo? Free radical is never free (2015), J. Am. Chem. Soc., 137, 7111-7121 .
Organisms: Clostridium subterminale, Clostridium subterminale SB4
Protein: kamA (Q9XBQ8) [Clostridium subterminale, Clostridium subterminale SB4]
Reaction and mechanism: L-lysine = (3S)-3,6-diaminohexanoate (lysine 2,3-aminomutase (LAM) is a radical S-adenosyl-L-methionine (SAM) enzyme, catalysis is initiated by reductive cleavage of the S-adenosyl-L-methionine S-C5' bond, which creates the highly reactive 5'-deoxyadenosyl radical, the same radical generated by homolytic Co-C bond cleavage in B12 radical enzymes. The S-adenosyl-L-methionine surrogate S-3',4'-anhydroadenosyl-L-methionine can replace S-adenosyl-L-methionine as a cofactor in the isomerization of L-alpha-lysine to L-beta-lysine by 2,3-LAM, via the stable allylic anhydroadenosyl radical. The holoenzyme coordinates a pyridoxal 5'-phosphate cofactor through formation of an internal aldimine with Lys337. As L-alpha-lysine binds, pyridoxal 5'-phosphate forms an external aldimine linkage to the alpha-amine group of the substrate. Reductive cleavage of S-adenosyl-L-methionine leads to formation of 5'-dA radical. Electron transfer from the [4Fe4S]1+ cluster initiates radical S-adenosyl-L-methionine reactions by reductive cleavage of the S-C5' bond to create the highly reactive 5'-deoxyadenosyl radical) [Clostridium subterminale]
Natural substrates and products: L-lysine -> (3S)-3,6-diaminohexanoate [Clostridium subterminale, Clostridium subterminale SB4]
Substrates and products: substrate 13C ENDOR measurements [Clostridium subterminale, Clostridium subterminale SB4]
Cofactors: S-3',4'-anhydroadenosyl-L-methionine, anSAM, development of the S-adenosyl-L-methionine surrogate, the compound is a true cofactor for lysine 2,3-aminomutase. Specific activity is 0.1 IU/mg [Clostridium subterminale]; pyridoxal 5'-phosphate [Clostridium subterminale]; S-adenosyl-L-methionine (SAM, natural cofactor, lysine 2,3-aminomutase (LAM) is a radical S-adenosyl-L-methionine (SAM) enzyme. Enzyme 2,3-LAM utilizes radical-generating machinery comprising SAM anchored to the unique Fe2+ of a [4Fe-4S] cluster via a classical five-membered N,O chelate ring. Specific activity is 35-40 IU/mg) [Clostridium subterminale]; [4Fe-4S] cluster [Clostridium subterminale]
Metals and ions: Fe2+ ([4Fe-4S] cluster) [Clostridium subterminale]
Function: evolution (lysine 2,3-aminomutase (LAM) is a member of the radical S-adenosyl-L-methionine (SAM) enzyme superfamily whose reactions are initiated by radical-generating machinery comprising SAM anchored to the unique Fe of a [4Fe-4S] cluster via a classical five-membered N,O chelate ring formed by the methionine) [Clostridium subterminale]; substitution of SAM with S-3',4'-anhydroadenosyl-L-methionine leads to generation of a stable allylic analogue of 5'-dA. radical. Deuterium labeling at positions 2', 3', and 5' dramatically alters the continuous-wave (CW) EPR spectrum [Clostridium subterminale]; physiological function (lysine 2,3-aminomutase (LAM) utilizes the radical-SAM machinery to isomerize L-alpha-lysine to L-beta-lysine) [Clostridium subterminale]
pH optimum: 8 (assay at) [Clostridium subterminale]
Temperature optimum: 37 °C (assay at) [Clostridium subterminale]
Cloning: gene kamA, recombinant expression of C-terminally His-tagged enzyme in Escherichia coli strain BL21(DE3)pLysS [Clostridium subterminale]
Purification: recombinant His-tagged enzyme from Escherichia coli strain BL21(DE3)pLysS by nickel affinity chromatography, ultrafiltration, and dialysis [Clostridium subterminale]
Names used: kamA [Clostridium subterminale]; LAM [Clostridium subterminale]

Zhang, Z.; Yang, M.; Peng, Q.; Wang, G.; Zheng, Q.; Zhang, J.; Song, F. Transcription of the lysine-2,3-aminomutase gene in the kam locus of Bacillus thuringiensis subsp. kurstaki HD73 is controlled by both sigma54 and sigmaK factors (2014), J. Bacteriol., 196, 2934-2943 .
Organisms: Bacillus thuringiensis serovar kurstaki, Bacillus thuringiensis serovar kurstaki HD73
Protein: CAB88_11195 (A0A0K0QCW0) [Bacillus thuringiensis serovar kurstaki, Bacillus thuringiensis serovar kurstaki HD73]
Natural substrates and products: L-lysine <=> L-beta-lysine [Bacillus thuringiensis serovar kurstaki, Bacillus thuringiensis serovar kurstaki HD73]
Function: metabolism (L-lysine is first converted to L-beta-lysine by a lysine-2,3-aminomutase in the lysine degradation pathway, and this intermediate is then acetylated to Nepsilon-acetyl-beta-lysine by the action of an acetyltransferase. The L-lysine degradation pathway in strain HD73, overview) [Bacillus thuringiensis serovar kurstaki]; physiological function (lysine 2,3-aminomutase catalyzes the interconversion of L-lysine and L-beta-lysine. Analysis of the transcription and regulation of the kam locus, including lysine-2,3-aminomutase-encoding genes, in Bacillus thuringiensis, overview. Transcription of the lysine-2,3-aminomutase gene in the kam locus of Bacillus thuringiensis subsp. kurstaki strain HD73 is controlled by both sigma54 and sigmaK factors) [Bacillus thuringiensis serovar kurstaki]
Variants: generation of kamR and kamA mutants by homologous recombination to examine the role of the kam locus. The results show that the sporulation rate in Bacillus thuringiensis mutant strain HD (DELTAkamR) is slightly decreased compared to that in wild-type strain HD73, whereas that in strain HD (DELTAkamA) it is similar to that in strain HD73. Other genes regulated by KamR are important for sporulation. Construction of yodT and kamA promoter fusions with lacZ [Bacillus thuringiensis serovar kurstaki]
Cloning: gene kamA, DNA and amino acid sequence determination and analysis, sequence analysis of the kam locus, genetic organization, the kam locus forms two operons: yodT (yodT-yodS-yodR-yodQ-yodPkamR) and kamA (kamA-yokU-yozE). The transcriptional start sites (TSSs) of the kamA gene were determined using 5' rapid amplification of cDNA ends (RACE). A typical -12/-24 sigma54 binding site is identified in the promoter PkamA, which is located upstream of the kamA gene TSS. PkamA, which directs the transcription of the kamA operon, is controlled by the sigma54 factor and is activated through the sigma54-dependent transcriptional regulator KamR. The kamA operon is also controlled by sigmaK and regulated by the GerE protein in the late stage of sporulation [Bacillus thuringiensis serovar kurstaki]
Names used: AblA [Bacillus thuringiensis serovar kurstaki]; HD73_2540 (locus name) [Bacillus thuringiensis serovar kurstaki]; KAM [Bacillus thuringiensis serovar kurstaki]; kamA [Bacillus thuringiensis serovar kurstaki]; lysine-2,3-aminomutase [Bacillus thuringiensis serovar kurstaki]